Organisms with evidence: Solanum lycopersicum
Source: PlantCyc 17.0

Reactions in order:
1. 3-dodecanoyl-4-(3-methylbutanoyl)sucrose + isobutanoyl-CoA => 3-dodecanoyl-3'-isobutanoyl-4-(3-methylbutanoyl)sucrose + coenzyme A (EC 2.3.1)
   enzyme: sucrose 3-lauroyl-4-isovaleroyl-3'-isobutyryltransferase [Solanum lycopersicum], encoded by ASAT3; evidence: PMID 16616872, 25862303, 26715757. Note: A forward genetic screen of the cultivated Solanum lycopersicum M82 and introgression lines of Solanum lycopersicum M82 and Solanum pennellii LA0716 allowed to identify the acyltransferase (ASAT3) of the BAHD family located on chromosome 11 which is able to decorate the backbone of sucrose at the 3'-position of the furanose moiety. The orthologous gene to the Solanum lycopersicum ASAT3 encoded acyltransferase in Solanum pennellii, also referred to as ASAT3, has an altered activity and is unable to acylate any position of the furanose ring. The gene ASAT3 encoding the 3'-O-acyltransferase was highly expressed in trichomes of type I/IV which was verified by RT-PCR and a green fluorescent protein-β-glucuronidase (GFP-GUS) fusion protein. The molecular function of the ASAT3 encoded protein was demonstrated in various ways. RNAi silenced plants of Solanum lycopersicum with gradually reduced ASAT3 expression and subsequent metabolic profiling revealed a strong reduction of the overall acylsucrose production and acylsucroses lacking the acylation at the furanose 3'-position. The introduction of the ASAT3 gene in introgression lines of Solanum lycopersicum and Solanum pennellii restored both the quantity and diversity of acylsucroses bearing acylgroups at the 3'-position of furanose similar to the metabolic profile found in the cultivated Solanum lycopsersicum M82 species. Finally, recombinant proteins generated by expressing ASAT3 in E. coli showed the capability to acylate diacylsucroses at the 3'-position of furanose with isovaleryl-CoA forming sucrose-3-decanoyl-4-isoveleroyl-3'-isovalerate from sucrose-3-decanoyl-4-isovalerate, sucrose-3-isobutanoyl-4-isovaleroyl-3'-isovalerate from sucrose-3-isobutanoyl-4-isovalerate, sucrose-3-lauroyl-4-isovaleroyl-3'-isovalerate from sucrose-3-lauroyl-4-isovalerate and sucrose-3-(2-methyl)butyryl-4-isovaleroyl-3'-isovalerate from sucrose-3-(2-methyl)butyryl-4-isovalerate. Investigation of products obtained with Solanum lycopersicum ASAT3, various acyl-CoA's and sucrose-3-lauroyl-4-isovalerate also showed that sucrose 3-lauroyl-4-isovaleroyl-3'-acetate, sucrose 3-lauroyl-4-isovaleroyl-3'-isobutyrate and sucrose 3-lauroyl-4-isovaleroyl-3'-(2-methyl)butyrate were formed. However, the collision-induced dissociation mass spectrometry used for product identification does not provide information about where acyl groups specifically bind on the sucrose frame and remains to be verified. In addition, in vitro experiments with all four acyltransferases (ASAT1-4) in the assay showed that the respective enzymes act in a determined order on sucrose when fed with various acyl-CoA's and produce the main acylsucrose metabolites found in Solanum lycopersicum M82.
2. 3-dodecanoyl-4-(3-methylbutanoyl)sucrose + 2-methylbutanoyl-CoA => 3-dodecanoyl-3'-(2-methylbutanoyl)-4-(3-methylbutanoyl)sucrose + coenzyme A (EC 2.3.1)
   enzyme: sucrose 3-lauroyl-4-isovaleroyl-3'-(2-methyl)butyryltransferase [Solanum lycopersicum], encoded by ASAT3; evidence: PMID 16616872, 25862303, 26715757. Note: A forward genetic screen of the cultivated Solanum lycopersicum M82 and introgression lines of Solanum lycopersicum M82 and Solanum pennellii LA0716 allowed to identify the acyltransferase (ASAT3) of the BAHD family located on chromosome 11 which is able to decorate the backbone of sucrose at the 3'-position of the furanose moiety. The orthologous gene to the Solanum lycopersicum ASAT3 encoded acyltransferase in Solanum pennellii, also referred to as ASAT3, has an altered activity and is unable to acylate any position of the furanose ring. The gene ASAT3 encoding the 3'-O-acyltransferase was highly expressed in trichomes of type I/IV which was verified by RT-PCR and a green fluorescent protein-β-glucuronidase (GFP-GUS) fusion protein. The molecular function of the ASAT3 encoded protein was demonstrated in various ways. RNAi silenced plants of Solanum lycopersicum with gradually reduced ASAT3 expression and subsequent metabolic profiling revealed a strong reduction of the overall acylsucrose production and acylsucroses lacking the acylation at the furanose 3'-position. The introduction of the ASAT3 gene in introgression lines of Solanum lycopersicum and Solanum pennellii restored both the quantity and diversity of acylsucroses bearing acylgroups at the 3'-position of furanose similar to the metabolic profile found in the cultivated Solanum lycopsersicum M82 species. Finally, recombinant proteins generated by expressing ASAT3 in E. coli showed the capability to acylate diacylsucroses at the 3'-position of furanose with isovaleryl-CoA forming sucrose-3-decanoyl-4-isoveleroyl-3'-isovalerate from sucrose-3-decanoyl-4-isovalerate, sucrose-3-isobutanoyl-4-isovaleroyl-3'-isovalerate from sucrose-3-isobutanoyl-4-isovalerate, sucrose-3-lauroyl-4-isovaleroyl-3'-isovalerate from sucrose-3-lauroyl-4-isovalerate and sucrose-3-(2-methyl)butyryl-4-isovaleroyl-3'-isovalerate from sucrose-3-(2-methyl)butyryl-4-isovalerate. Investigation of products obtained with Solanum lycopersicum ASAT3, various acyl-CoA's and sucrose-3-lauroyl-4-isovalerate also showed that sucrose 3-lauroyl-4-isovaleroyl-3'-acetate, sucrose 3-lauroyl-4-isovaleroyl-3'-isobutyrate and sucrose 3-lauroyl-4-isovaleroyl-3'-(2-methyl)butyrate were formed. However, the collision-induced dissociation mass spectrometry used for product identification does not provide information about where acyl groups specifically bind on the sucrose frame and remains to be verified. In addition, in vitro experiments with all four acyltransferases (ASAT1-4) in the assay showed that the respective enzymes act in a determined order on sucrose when fed with various acyl-CoA's and produce the main acylsucrose metabolites found in Solanum lycopersicum M82.
3. 3-dodecanoyl-4-(3-methylbutanoyl)sucrose + acetyl-CoA => 3'-acetyl-3-dodecanoyl-4-(3-methylbutanoyl)sucrose + coenzyme A (EC 2.3.1)
   enzyme: sucrose 3-lauroyl-4-isovaleroyl-3'-acetyltransferase [Solanum lycopersicum], encoded by ASAT3; evidence: PMID 16616872, 25862303, 26715757. Note: A forward genetic screen of the cultivated Solanum lycopersicum M82 and introgression lines of Solanum lycopersicum M82 and Solanum pennellii LA0716 allowed to identify the acyltransferase (ASAT3) of the BAHD family located on chromosome 11 which is able to decorate the backbone of sucrose at the 3'-position of the furanose moiety. The orthologous gene to the Solanum lycopersicum ASAT3 encoded acyltransferase in Solanum pennellii, also referred to as ASAT3, has an altered activity and is unable to acylate any position of the furanose ring. The gene ASAT3 encoding the 3'-O-acyltransferase was highly expressed in trichomes of type I/IV which was verified by RT-PCR and a green fluorescent protein-β-glucuronidase (GFP-GUS) fusion protein. The molecular function of the ASAT3 encoded protein was demonstrated in various ways. RNAi silenced plants of Solanum lycopersicum with gradually reduced ASAT3 expression and subsequent metabolic profiling revealed a strong reduction of the overall acylsucrose production and acylsucroses lacking the acylation at the furanose 3'-position. The introduction of the ASAT3 gene in introgression lines of Solanum lycopersicum and Solanum pennellii restored both the quantity and diversity of acylsucroses bearing acylgroups at the 3'-position of furanose similar to the metabolic profile found in the cultivated Solanum lycopsersicum M82 species. Finally, recombinant proteins generated by expressing ASAT3 in E. coli showed the capability to acylate diacylsucroses at the 3'-position of furanose with isovaleryl-CoA forming sucrose-3-decanoyl-4-isoveleroyl-3'-isovalerate from sucrose-3-decanoyl-4-isovalerate, sucrose-3-isobutanoyl-4-isovaleroyl-3'-isovalerate from sucrose-3-isobutanoyl-4-isovalerate, sucrose-3-lauroyl-4-isovaleroyl-3'-isovalerate from sucrose-3-lauroyl-4-isovalerate and sucrose-3-(2-methyl)butyryl-4-isovaleroyl-3'-isovalerate from sucrose-3-(2-methyl)butyryl-4-isovalerate. Investigation of products obtained with Solanum lycopersicum ASAT3, various acyl-CoA's and sucrose-3-lauroyl-4-isovalerate also showed that sucrose 3-lauroyl-4-isovaleroyl-3'-acetate, sucrose 3-lauroyl-4-isovaleroyl-3'-isobutyrate and sucrose 3-lauroyl-4-isovaleroyl-3'-(2-methyl)butyrate were formed. However, the collision-induced dissociation mass spectrometry used for product identification does not provide information about where acyl groups specifically bind on the sucrose frame and remains to be verified. In addition, in vitro experiments with all four acyltransferases (ASAT1-4) in the assay showed that the respective enzymes act in a determined order on sucrose when fed with various acyl-CoA's and produce the main acylsucrose metabolites found in Solanum lycopersicum M82.
4. 3-decanoyl-4-(3-methylbutanoyl)sucrose + 3-methylbutanoyl-CoA => 3-decanoyl-3',4-di(3-methylbutanoyl)sucrose + coenzyme A (EC 2.3.1)
   enzyme: sucrose 3-decanoyl-4-isovaleroyl-3'-isovaleryltransferase [Solanum lycopersicum], encoded by ASAT3; evidence: PMID 16616872, 25862303, 26715757. Note: A forward genetic screen of the cultivated Solanum lycopersicum M82 and introgression lines of Solanum lycopersicum M82 and Solanum pennellii LA0716 allowed to identify the acyltransferase (ASAT3) of the BAHD family located on chromosome 11 which is able to decorate the backbone of sucrose at the 3'-position of the furanose moiety. The orthologous gene to the Solanum lycopersicum ASAT3 encoded acyltransferase in Solanum pennellii, also referred to as ASAT3, has an altered activity and is unable to acylate any position of the furanose ring. The gene ASAT3 encoding the 3'-O-acyltransferase was highly expressed in trichomes of type I/IV which was verified by RT-PCR and a green fluorescent protein-β-glucuronidase (GFP-GUS) fusion protein. The molecular function of the ASAT3 encoded protein was demonstrated in various ways. RNAi silenced plants of Solanum lycopersicum with gradually reduced ASAT3 expression and subsequent metabolic profiling revealed a strong reduction of the overall acylsucrose production and acylsucroses lacking the acylation at the furanose 3'-position. The introduction of the ASAT3 gene in introgression lines of Solanum lycopersicum and Solanum pennellii restored both the quantity and diversity of acylsucroses bearing acylgroups at the 3'-position of furanose similar to the metabolic profile found in the cultivated Solanum lycopsersicum M82 species. Finally, recombinant proteins generated by expressing ASAT3 in E. coli showed the capability to acylate diacylsucroses at the 3'-position of furanose with isovaleryl-CoA forming sucrose-3-decanoyl-4-isoveleroyl-3'-isovalerate from sucrose-3-decanoyl-4-isovalerate, sucrose-3-isobutanoyl-4-isovaleroyl-3'-isovalerate from sucrose-3-isobutanoyl-4-isovalerate, sucrose-3-lauroyl-4-isovaleroyl-3'-isovalerate from sucrose-3-lauroyl-4-isovalerate and sucrose-3-(2-methyl)butyryl-4-isovaleroyl-3'-isovalerate from sucrose-3-(2-methyl)butyryl-4-isovalerate. Investigation of products obtained with Solanum lycopersicum ASAT3, various acyl-CoA's and sucrose-3-lauroyl-4-isovalerate also showed that sucrose 3-lauroyl-4-isovaleroyl-3'-acetate, sucrose 3-lauroyl-4-isovaleroyl-3'-isobutyrate and sucrose 3-lauroyl-4-isovaleroyl-3'-(2-methyl)butyrate were formed. However, the collision-induced dissociation mass spectrometry used for product identification does not provide information about where acyl groups specifically bind on the sucrose frame and remains to be verified. In addition, in vitro experiments with all four acyltransferases (ASAT1-4) in the assay showed that the respective enzymes act in a determined order on sucrose when fed with various acyl-CoA's and produce the main acylsucrose metabolites found in Solanum lycopersicum M82.
5. 3-isobutanoyl-4-(3-methylbutanoyl)sucrose + 3-methylbutanoyl-CoA => 3-isobutanoyl-3',4-di(3-methylbutanoyl)sucrose + coenzyme A (EC 2.3.1)
   enzyme: sucrose 3-isobutyryl-4-isovaleroyl-3'-isovaleryltransferase [Solanum lycopersicum], encoded by ASAT3; evidence: PMID 16616872, 25862303, 26715757. Note: A forward genetic screen of the cultivated Solanum lycopersicum M82 and introgression lines of Solanum lycopersicum M82 and Solanum pennellii LA0716 allowed to identify the acyltransferase (ASAT3) of the BAHD family located on chromosome 11 which is able to decorate the backbone of sucrose at the 3'-position of the furanose moiety. The orthologous gene to the Solanum lycopersicum ASAT3 encoded acyltransferase in Solanum pennellii, also referred to as ASAT3, has an altered activity and is unable to acylate any position of the furanose ring. The gene ASAT3 encoding the 3'-O-acyltransferase was highly expressed in trichomes of type I/IV which was verified by RT-PCR and a green fluorescent protein-β-glucuronidase (GFP-GUS) fusion protein. The molecular function of the ASAT3 encoded protein was demonstrated in various ways. RNAi silenced plants of Solanum lycopersicum with gradually reduced ASAT3 expression and subsequent metabolic profiling revealed a strong reduction of the overall acylsucrose production and acylsucroses lacking the acylation at the furanose 3'-position. The introduction of the ASAT3 gene in introgression lines of Solanum lycopersicum and Solanum pennellii restored both the quantity and diversity of acylsucroses bearing acylgroups at the 3'-position of furanose similar to the metabolic profile found in the cultivated Solanum lycopsersicum M82 species. Finally, recombinant proteins generated by expressing ASAT3 in E. coli showed the capability to acylate diacylsucroses at the 3'-position of furanose with isovaleryl-CoA forming sucrose-3-decanoyl-4-isoveleroyl-3'-isovalerate from sucrose-3-decanoyl-4-isovalerate, sucrose-3-isobutanoyl-4-isovaleroyl-3'-isovalerate from sucrose-3-isobutanoyl-4-isovalerate, sucrose-3-lauroyl-4-isovaleroyl-3'-isovalerate from sucrose-3-lauroyl-4-isovalerate and sucrose-3-(2-methyl)butyryl-4-isovaleroyl-3'-isovalerate from sucrose-3-(2-methyl)butyryl-4-isovalerate. Investigation of products obtained with Solanum lycopersicum ASAT3, various acyl-CoA's and sucrose-3-lauroyl-4-isovalerate also showed that sucrose 3-lauroyl-4-isovaleroyl-3'-acetate, sucrose 3-lauroyl-4-isovaleroyl-3'-isobutyrate and sucrose 3-lauroyl-4-isovaleroyl-3'-(2-methyl)butyrate were formed. However, the collision-induced dissociation mass spectrometry used for product identification does not provide information about where acyl groups specifically bind on the sucrose frame and remains to be verified. In addition, in vitro experiments with all four acyltransferases (ASAT1-4) in the assay showed that the respective enzymes act in a determined order on sucrose when fed with various acyl-CoA's and produce the main acylsucrose metabolites found in Solanum lycopersicum M82.
6. 3-dodecanoyl-4-(3-methylbutanoyl)sucrose + 3-methylbutanoyl-CoA => 3-dodecanoyl-3',4-di(3-methylbutanoyl)sucrose + coenzyme A (EC 2.3.1)
   enzyme: sucrose 3-lauroyl-4-isovaleroyl-3'-isovaleroyltransferase [Solanum lycopersicum], encoded by ASAT3; evidence: PMID 16616872, 25862303, 26715757. Note: A forward genetic screen of the cultivated Solanum lycopersicum M82 and introgression lines of Solanum lycopersicum M82 and Solanum pennellii LA0716 allowed to identify the acyltransferase (ASAT3) of the BAHD family located on chromosome 11 which is able to decorate the backbone of sucrose at the 3'-position of the furanose moiety. The orthologous gene to the Solanum lycopersicum ASAT3 encoded acyltransferase in Solanum pennellii, also referred to as ASAT3, has an altered activity and is unable to acylate any position of the furanose ring. The gene ASAT3 encoding the 3'-O-acyltransferase was highly expressed in trichomes of type I/IV which was verified by RT-PCR and a green fluorescent protein-β-glucuronidase (GFP-GUS) fusion protein. The molecular function of the ASAT3 encoded protein was demonstrated in various ways. RNAi silenced plants of Solanum lycopersicum with gradually reduced ASAT3 expression and subsequent metabolic profiling revealed a strong reduction of the overall acylsucrose production and acylsucroses lacking the acylation at the furanose 3'-position. The introduction of the ASAT3 gene in introgression lines of Solanum lycopersicum and Solanum pennellii restored both the quantity and diversity of acylsucroses bearing acylgroups at the 3'-position of furanose similar to the metabolic profile found in the cultivated Solanum lycopsersicum M82 species. Finally, recombinant proteins generated by expressing ASAT3 in E. coli showed the capability to acylate diacylsucroses at the 3'-position of furanose with isovaleryl-CoA forming sucrose-3-decanoyl-4-isoveleroyl-3'-isovalerate from sucrose-3-decanoyl-4-isovalerate, sucrose-3-isobutanoyl-4-isovaleroyl-3'-isovalerate from sucrose-3-isobutanoyl-4-isovalerate, sucrose-3-lauroyl-4-isovaleroyl-3'-isovalerate from sucrose-3-lauroyl-4-isovalerate and sucrose-3-(2-methyl)butyryl-4-isovaleroyl-3'-isovalerate from sucrose-3-(2-methyl)butyryl-4-isovalerate. Investigation of products obtained with Solanum lycopersicum ASAT3, various acyl-CoA's and sucrose-3-lauroyl-4-isovalerate also showed that sucrose 3-lauroyl-4-isovaleroyl-3'-acetate, sucrose 3-lauroyl-4-isovaleroyl-3'-isobutyrate and sucrose 3-lauroyl-4-isovaleroyl-3'-(2-methyl)butyrate were formed. However, the collision-induced dissociation mass spectrometry used for product identification does not provide information about where acyl groups specifically bind on the sucrose frame and remains to be verified. In addition, in vitro experiments with all four acyltransferases (ASAT1-4) in the assay showed that the respective enzymes act in a determined order on sucrose when fed with various acyl-CoA's and produce the main acylsucrose metabolites found in Solanum lycopersicum M82.
7. 3-(2-methylbutanoyl)-4-(3-methylbutanoyl)sucrose + 3-methylbutanoyl-CoA => 3-(2-methylbutanoyl)-3',4-di(3-methylbutanoyl)sucrose + coenzyme A (EC 2.3.1)
   enzyme: sucrose 3-(2-methyl)butyryl-4-isovaleroyl-3'-isovaleroyltransferase [Solanum lycopersicum], encoded by ASAT3; evidence: PMID 16616872, 25862303, 26715757. Note: A forward genetic screen of the cultivated Solanum lycopersicum M82 and introgression lines of Solanum lycopersicum M82 and Solanum pennellii LA0716 allowed to identify the acyltransferase (ASAT3) of the BAHD family located on chromosome 11 which is able to decorate the backbone of sucrose at the 3'-position of the furanose moiety. The orthologous gene to the Solanum lycopersicum ASAT3 encoded acyltransferase in Solanum pennellii, also referred to as ASAT3, has an altered activity and is unable to acylate any position of the furanose ring. The gene ASAT3 encoding the 3'-O-acyltransferase was highly expressed in trichomes of type I/IV which was verified by RT-PCR and a green fluorescent protein-β-glucuronidase (GFP-GUS) fusion protein. The molecular function of the ASAT3 encoded protein was demonstrated in various ways. RNAi silenced plants of Solanum lycopersicum with gradually reduced ASAT3 expression and subsequent metabolic profiling revealed a strong reduction of the overall acylsucrose production and acylsucroses lacking the acylation at the furanose 3'-position. The introduction of the ASAT3 gene in introgression lines of Solanum lycopersicum and Solanum pennellii restored both the quantity and diversity of acylsucroses bearing acylgroups at the 3'-position of furanose similar to the metabolic profile found in the cultivated Solanum lycopsersicum M82 species. Finally, recombinant proteins generated by expressing ASAT3 in E. coli showed the capability to acylate diacylsucroses at the 3'-position of furanose with isovaleryl-CoA forming sucrose-3-decanoyl-4-isoveleroyl-3'-isovalerate from sucrose-3-decanoyl-4-isovalerate, sucrose-3-isobutanoyl-4-isovaleroyl-3'-isovalerate from sucrose-3-isobutanoyl-4-isovalerate, sucrose-3-lauroyl-4-isovaleroyl-3'-isovalerate from sucrose-3-lauroyl-4-isovalerate and sucrose-3-(2-methyl)butyryl-4-isovaleroyl-3'-isovalerate from sucrose-3-(2-methyl)butyryl-4-isovalerate. Investigation of products obtained with Solanum lycopersicum ASAT3, various acyl-CoA's and sucrose-3-lauroyl-4-isovalerate also showed that sucrose 3-lauroyl-4-isovaleroyl-3'-acetate, sucrose 3-lauroyl-4-isovaleroyl-3'-isobutyrate and sucrose 3-lauroyl-4-isovaleroyl-3'-(2-methyl)butyrate were formed. However, the collision-induced dissociation mass spectrometry used for product identification does not provide information about where acyl groups specifically bind on the sucrose frame and remains to be verified. In addition, in vitro experiments with all four acyltransferases (ASAT1-4) in the assay showed that the respective enzymes act in a determined order on sucrose when fed with various acyl-CoA's and produce the main acylsucrose metabolites found in Solanum lycopersicum M82.
   enzyme: sucrose 3-(2-methyl)butyryl-4-isovaleroyl-3'-isovaleroyltransferase, encoded by ASAT3-P; evidence: PMID 25862303. Note: A number of ASAT3-like genes have been identified in the genome of Solanum habrochaites in various accessions indicating that the encoded acyltransferases are responsible for the diversity of acylsucroses with a broad scope of acylation pattern in the furanose moiety of the sucrose backbone [PMID 23054567, 25862303]. The accession 1777 of Solanum habrochaites expressed two ASAT3 genes, one which fell in a gene cluster of a phylogenetic tree characterized by primarily pyranose (P) acylation, i.e. ASAT3-P and one (ASAT3-F) which was able to decorate the furanose (F) moiety in the diverse acylsucroses found in this species. The molecular function of the ASAT3-P gene encoding protein was investigated in in vitro assays with recombinant enzyme purified from the heterologous host E. coli. It could be shown that ASAT3-P was able to acylate the 2-position of the pyranose ring of sucrose-4-isovalerate using isovaleryl-CoA as acyl donor forming sucrose-2,4-diisovalerate in the process. Furthermore, it appears that the ASAT3-P enzyme of the accession 1777 expresses probably an double activity by subsequent acylation of sucrose-3-(2-methyl)butyryl-4-isovalerate with isovaleryl-CoA generating sucrose-3-(2-methyl)butyryl-4-isovaleroyl-3'-isovalerate and, using the same acyl donor, to form sucrose-3-(2-methyl)butyryl-4-isovaleroyl-1'-isovaleroyl-3'-isovalerate from sucrose-3-(2-methyl)butyryl-4-isovaleroyl-3'-isovalerate.
   enzyme: sucrose 3-(2-methyl)butyryl-4-isovaleroyl-3'-isovaleroyltransferase, encoded by ASAT3-P; evidence: PMID 25862303. Note: A number of ASAT3-like genes have been identified in the genome of Solanum habrochaites in various accessions assumed to be responsible for giving rise to a multitude of acylsucroses with diverse acylation of the furanose moiety of the sucrose backbone [PMID 23054567, 25862303]. The accession 2098 of Solanum habrochaites expressed a ASAT3 gene which fell in a gene cluster of a phylogenetic tree characterized by primarily pyranose (P) acylation, but was also able to decorate the furanose (F) moiety in the diverse acylsucroses found in this species. The molecular function of the ASAT3-P gene encoding protein was investigated in vitro with recombinant enzyme purified from the heterologous host E. coli. It could be shown that ASAT3-P was able to acylate the 2-position of the pyranose ring of sucrose-4-isovalerate using isovaleryl-CoA as acyl donor forming sucrose-2,4-diisovalerate in the process. Furthermore, it appears that the ASAT3-P enzyme expresses probably an double activity by subsequent acylation of sucrose-3-(2-methyl)butyryl-4-isovalerate with isovaleryl-CoA generating sucrose-3-(2-methyl)butyryl-4-isovaleroyl-3'-isovalerate and, using the same acyl donor, to form sucrose-3-(2-methyl)butyryl-4-isovaleroyl-1'-isovaleroyl-3'-isovalerate from sucrose-3-(2-methyl)butyryl-4-isovaleroyl-3'-isovalerate.
   enzyme: sucrose 3-(2-methyl)butyryl-4-isovaleroyl-3'-isovaleroyltransferase, encoded by ASAT3-F; evidence: PMID 25862303. Note: The genome of Solanum habrochaites contains multiple ASAT3-like proteins in various accessions of this species which is assumed to be responsible for giving rise to the observed diversity of acylsucroses with respect to the acyl decoration of furanose [PMID 23054567, 25862303]. The accession 2861 of Solanum habrochaites expressed two ASAT3 genes, one which fell in a gene cluster of a phylogenetic tree characterized by primarily pyranose (P) acylation, i.e. ASAT3-P and one (ASAT3-F) which was able to decorate the furanose (F) moiety in the diverse acylsucroses found in this species. The molecular function of the ASAT3-F gene encoding protein from the Solanum habrochaites 2861 accession was investigated in vitro with recombinant enzyme purified from the heterologous host E. coli. It could be shown that ASAT3-F was able to acylate the furanose 3'-position of sucrose-3-(2-methyl)butyryl-4-isovalerate using isovaleryl-CoA as acyl donor forming sucrose-3-(2-methyl)butyryl-4-isovaleroyl-3'-isovalerate in the process.
   enzyme: sucrose 3-(2-methyl)butyryl-4-isovaleroyl-3'-isovaleroyltransferase, encoded by ASAT3-F; evidence: PMID 25862303. Note: A number of ASAT3-like genes have been identified in the genome of Solanum habrochaites in various accessions indicating that the encoded acyltransferases are responsible for the diversity of acylsucroses with a broad scope of acylation pattern in the furanose moiety of the sucrose backbone [PMID 23054567, 25862303]. The accession 1777 of Solanum habrochaites expressed two ASAT3 genes, one which fell in a gene cluster of a phylogenetic tree characterized by primarily pyranose (P) acylation, i.e. ASAT3-P and one (ASAT3-F) which was able to decorate the furanose (F) moiety in the diverse acylsucroses found in this species. The molecular function of the ASAT3-F gene encoding protein was investigated in in vitro assays with recombinant enzyme purified from the heterologous host E. coli. It could be shown that ASAT3-F was able to acylate the furanose 3'-position of sucrose-3-(2-methyl)butyryl-4-isovalerate using isovaleryl-CoA as acyl donor forming sucrose-3-(2-methyl)butyryl-4-isovaleroyl-3'-isovalerate in the process. Furthermore, the ASAT3-F encoded protein of the accession 1777 also utilized lauroyl-CoA as acyl donor and fenerated sucrose-3-(2-methyl)butyryl-4-isovaleroyl-3'-laurate from sucrose-3-(2-methyl)butyryl-4-isovalerate. The ASAT3-F encoded protein from Solanum habrochaites accession 1777 was substrate inhibited by lauroyl-CoA (Ki = 5.5 uM) whereas isovaleryl-CoA did not inhibit the respective acylation reaction.
   enzyme: sucrose 3-(2-methyl)butyryl-4-isovaleroyl-3'-isovaleroyltransferase, encoded by ASAT3-F; inhibited by 3-methylbutanoyl-CoA; evidence: PMID 25862303. Note: The genome of Solanum habrochaites has been shown to contain a number of ASAT3-like proteins in various accessions of this species which most likely contributes to the observed diversity of acylsucroses, which is especially manifested in the acyl decoration of furanose moiety of the sucrose scaffold [PMID 23054567, 25862303]. The accession 1731 of Solanum habrochaites expressed two ASAT3 genes, one which fell in a gene cluster of a phylogenetic tree characterized by primarily pyranose (P) acylation, i.e. ASAT3-P and one (ASAT3-F) which was responsible for acylating the furanose (F) moiety in the diverse acylsucroses found in this species. The molecular function of the ASAT3-F gene encoding protein from the Solanum habrochaites 1731 accession was characterized in in vitro assays. The ASAT3-F gene was expressed in E. coli, purified and subjected to biochemical assays to determine substrate specificity. It could be shown that ASAT3-F was able to both acylate the furanose 3'-position of the pyranose ring of sucrose-3-(2-methyl)butyryl-4-isovalerate with either isovaleryl-CoA as acyl donor forming sucrose-3-(2-methyl)butyryl-4-isovaleroyl-3'-isovalerate, or lauroyl-CoA generating sucrose-3-(2-methyl)butyryl-4-isovaleroyl-3'-laurate in the process. The ASAT3-F encoded protein from Solanum habrochaites accession 1731 was substrate inhibited by both lauroyl-CoA (Ki = 5.2 uM) and isovaleryl-CoA (Ki = 250 uM).

Genes (3): ASAT3, ASAT3-P, ASAT3-F

The pathway described above is: triacylsucrose biosynthesis (Solanum)

Identifier: PWY18C3-10
Pathway class: Acylsugar biosynthesis; Metabolic Clusters
Part of: superpathway of acylsucrose biosynthesis (cultivated tomato)
Linked pathways: 3-decanoyl-3',4-di(3-methylbutanoyl)sucrose -> tetraacylsucrose biosynthesis (Solanum); 3-decanoyl-4-(3-methylbutanoyl)sucrose -> diacylsucrose biosynthesis (Solanum); 3-isobutanoyl-3',4-di(3-methylbutanoyl)sucrose -> tetraacylsucrose biosynthesis (Solanum); 3-isobutanoyl-4-(3-methylbutanoyl)sucrose -> diacylsucrose biosynthesis (Solanum); 3-(2-methylbutanoyl)-3',4-di(3-methylbutanoyl)sucrose -> tetraacylsucrose biosynthesis (Solanum); 3-dodecanoyl-3',4-di(3-methylbutanoyl)sucrose -> tetraacylsucrose biosynthesis (Solanum); 3-dodecanoyl-4-(3-methylbutanoyl)sucrose -> diacylsucrose biosynthesis (Solanum); 3-(2-methylbutanoyl)-4-(3-methylbutanoyl)sucrose -> diacylsucrose biosynthesis (Solanum)
Expected taxonomic range: Solanaceae
References: PMID 21098679, 11607435, 18807203, 21068365, 21518882, 24772058, 20113441, 25064008, 23054567, 16616872, 22988115, 25862303, 26715757

Summary:
Amongst the complex plant metabolic networks producing and directing hundreds of thousands of compounds often involved in defense and interaction with predators and pathogens are the glandular trichome produced acylsugars specifically found in the Solanaceae family [PMID 21098679]. Acylsucroses (summarized in superpathway of acylsucrose biosynthesis (cultivated tomato)) as well as acylglucoses [PMID 11607435] have been shown to exhibit broad-spectrum insecticidal properties [PMID 18807203] through interacting with phytohormones [PMID 21068365] and feeding behaviors of pests. Acylsucroses have also been found and reported to dispose of pest larvae in Nicotiana plants by serving as first food source for the larvae which in return emit volatiles that attract predators of those larvae [PMID 21518882]. Although limited in scope, acylsugars have also been commercially exploited as safe additives to food, cosmetics and pharmaceutical products. The production of triacylsucroses (this pathway) and tetraacylsucroses (see tetraacylsucrose biosynthesis (Solanum)), acylsugars which predominantly accumulate in the cultivated tomato (Solanum lycopersicum) [PMID 22988115, 24772058], is based on the allocation of precursors provided through monoacylated (see monoacylsucrose biosynthesis (Solanum)) and diacylated (see diacylsucrose biosynthesis (Solanum)) sucroses. Research on the underlying pathways of acylsugars has been driven by the widespread occurrence and diversity of those specialized metabolites which represent marker compounds for the genus Solanum [PMID 20113441]. The availability of an increasing number of genomes from tomato species, e.g. the stress-tolerant Solanum pennellii [PMID 25064008] also opens paths to confer desired properties of wild tomatoes to cultivated tomato species. The striking diversity of acylated sucrose is particularly obvious in wild species of Solanum (see acylsucrose biosynthesis (Solanum pennellii) and acylsucrose biosynthesis (Solanum habrochaites)) and appears to be associated with geographical locations [PMID 23054567]. A forward genetic screen of the cultivated Solanum lycopersicum M82 and introgression lines of Solanum lycopersicum M82 and Solanum pennellii LA0716 allowed to identify the acyltransferase (ASAT3) of the BAHD family [PMID 16616872] located on chromosome 11 which is able to decorate the backbone of sucrose at the 3'-position of the furanose moiety. The molecular function of the ASAT3 encoded protein was demonstrated in various ways. RNAi silenced plants of Solanum lycopersicum with gradually reduced ASAT3 expression and subsequent metabolic profiling revealed a strong reduction of the overall acylsucrose production and acylsucroses lacking the acylation at the furanose 3'-position. The introduction of the ASAT3 gene in introgression lines of Solanum lycopersicum and Solanum pennellii restored both the quantity and diversity of acylsucroses bearing acylgroups at the 3'-position of furanose similar to the metabolic profile found in the cultivated Solanum lycopsersicum M82 species [PMID 25862303]. Finally, recombinant proteins generated by expressing ASAT3 in E. coli showed the capability to acylate diacylsucroses at the 3'-position of furanose with isovaleryl-CoA forming sucrose-3-decanoyl-4-isoveleroyl-3'-isovalerate from sucrose-3-decanoyl-4-isovalerate, sucrose-3-isobutanoyl-4-isovaleroyl-3'-isovalerate from sucrose-3-isobutanoyl-4-isovalerate, sucrose-3-lauroyl-4-isovaleroyl-3'-isovalerate from sucrose-3-lauroyl-4-isovalerate and sucrose-3-(2-methyl)butyryl-4-isovaleroyl-3'-isovalerate from sucrose-3-(2-methyl)butyryl-4-isovalerate. Investigation of products obtained with Solanum lycopersicum ASAT3, various acyl-CoA's and sucrose-3-lauroyl-4-isovalerate also showed that sucrose 3-lauroyl-4-isovaleroyl-3'-acetate, sucrose 3-lauroyl-4-isovaleroyl-3'-isobutyrate and sucrose 3-lauroyl-4-isovaleroyl-3'-(2-methyl)butyrate were formed [PMID 25862303, 26715757].
